Reaction: 4 Cu+ + 4 H+ + O2 <-> 4 Cu2+ + 2 H2O (SABIO-RK)

Aquifex aeolicus: laccase (EC 1.10.3.2).
  O2 + Cu+ + H+ => H2O + Cu2+; rate law Michaelis-Menten; recombinant; pH 3.5, 40 °C; Vmax 3.833e-05 ± 3.333e-06 katal g^-1, concentration(Cu+) 2e-05 to 0.0005 M, Km(Cu+) 0.0001 ± 2e-05 M, kcat 2.3 ± 0.5 s^-1, kcat/Km(Cu+) 2.3e+04 M^-1 s^-1
  H+ + O2 + Cu+ => Cu2+ + H2O
  Cu+ + O2 + H+ => H2O + Cu2+
  O2 + Cu+ + H+ => H2O + Cu2+
  H+ + O2 + Cu+ => H2O + Cu2+
Aquifex aeolicus: laccase (EC 1.10.3.2), sufI (O67206). Source: A robust metallo-oxidase from the hyperthermophilic bacterium Aquifex aeolicus (PMID 17451433).
  Cu+ + H+ + O2 => Cu2+ + H2O; rate law Michaelis-Menten; recombinant; pH 3.5, 40 °C; kcat/Km(Cu+) 2.667e+04 M^-1 s^-1, kcat 1.1 ± 0.08333 s^-1, Km(Cu+) 4.1e-05 ± 2e-06 M, concentration(Cu+) 5e-06 to 0.0003 M
  O2 + H+ + Cu+ => H2O + Cu2+; cofactor Cu2+; rate law Michaelis-Menten; recombinant; pH 3.5, 40 °C; kcat 2.75 ± 0.1 s^-1, concentration(Cu+) 5e-06 to 0.0003 M, concentration(Cu2+) 0.0001 M, kcat/Km(Cu+) 6e+04 M^-1 s^-1, Km(Cu+) 4.6e-05 ± 3e-06 M
  O2 + H+ + Cu+ => H2O + Cu2+
  O2 + Cu+ + H+ => Cu2+ + H2O; cofactor Cu2+
Campylobacter jejuni: laccase (EC 1.10.3.2), A0A0H3PBA4. Source: Crystal structure of the multicopper oxidase from the pathogenic bacterium Campylobacter jejuni CGUG11284: characterization of a metallo-oxidase (PMID 22127520).
  Cu+ + O2 + H+ => H2O + Cu2+; rate law Michaelis-Menten; recombinant; pH 5, 37 °C; Km(Cu+) 0.000128 ± 2.5e-05 M, kcat/Km(Cu+) 1.35e+05 M^-1 s^-1, kcat 17.3 ± 1.483 s^-1, concentration(Cu+) 0 to 0.001 M
Corynebacterium glutamicum: laccase (EC 1.10.3.2), Cgl2967 (Q8NLH5). Source: Expanding the laccase- toolbox: a laccase from Corynebacterium glutamicum with phenol coupling and cuprous oxidase activity (PMID 24910971).
  Cu+ + H+ + O2 => H2O + Cu2+; rate law Michaelis-Menten; recombinant; pH 7.5, 25 °C; Km(Cu+) 0.0002 M, concentration(Cu+) 2.5e-05 to 0.0005 M, kcat/Km(Cu+) 213.3 M^-1 s^-1, kcat 0.04 s^-1
Desulfovibrio sp. A2: laccase (EC 1.10.3.2). Source: Desulfovibrio DA2_CueO is a novel multicopper oxidase with cuprous, ferrous and phenol oxidase activity (PMID 28749328).
  H+ + Cu+ + O2 => Cu2+ + H2O; cofactor Cu2+; rate law Biphasic; recombinant; pH 7, 30 °C; concentration(unknown compound) 0.02 mg/ml, concentration(Cu+) 5e-06 M, kcat 0.1283 ± 0.02 s^-1, concentration(Cu2+) 5e-05 M
Homo sapiens: ferroxidase (EC 1.16.3.1), CP (P00450). Source: Cuprous oxidase activity of yeast Fet3p and human ceruloplasmin: implication for function (PMID 14623105).
  O2 + H+ + Cu+ => Cu2+ + H2O; inhibited by Fe2+; rate law Competitive inhibition; pH 5; Ki(Fe2+) 8.3e-06 ± 1.5e-06 M, concentration(Cu+) 0 to 0.0003 M, kcat 0.375 ± 0.01333 s^-1, Km(Cu+) 3.68e-05 ± 5.1e-06 M, concentration(Fe2+) 0 to 5e-05 M
Rhodococcus erythropolis: laccase (EC 1.10.3.2), L7P6C5. Source: A new multicopper oxidase from Gram- positive bacterium Rhodococcus erythropolis with activity modulating methionine rich tail (PMID 23485678).
  O2 + Cu+ + H+ => Cu2+ + H2O; rate law Substrate inhibition; recombinant; pH 5.5, 30 °C; kcat/Km(Cu+) 1915 ± 496.7 M^-1 s^-1, Ki(Cu+) 3.9e-05 ± 6e-06 M, kcat 0.155 ± 0.015 s^-1, Km(Cu+) 8e-05 ± 1.3e-05 M
  O2 + Cu+ + H+ => H2O + Cu2+
Saccharomyces cerevisiae: ferroxidase (EC 1.16.3.1). Source: Cuprous oxidase activity of yeast Fet3p and human ceruloplasmin: implication for function (PMID 14623105).
  O2 + H+ + Cu+ => H2O + Cu2+; inhibited by Fe2+; rate law Competitive inhibition; pH 5; concentration(Cu+) 0 to 0.0003 M, Km(Cu+) 3.79e-05 ± 3.6e-06 M, Ki(Fe2+) 5.4e-06 ± 8e-07 M, kcat 1.32 ± 0.045 s^-1, concentration(Fe2+) 0 to 5e-05 M
Salmonella typhimurium: laccase (EC 1.10.3.2), cueO (Q8ZRS2). Source: The multi-copper-ion oxidase CueO of Salmonella enterica serovar Typhimurium is required for systemic virulence (PMID 20231415).
  O2 + Cu+ + H+ => H2O + Cu2+; cofactor Cu2+; recombinant; pH 5; kcat/Km(Cu+) 2.7e+05 M^-1 s^-1, concentration(Cu2+) 0.001 M, Km(Cu+) 3.44e-05 ± 1.27e-05 M, kcat 9.3 ± 0.825 s^-1